Reaction: FAD + 2-Methylpropanoyl-CoA <-> FADH2 + 2-Methylprop-2-enoyl-CoA (SABIO-RK)

Rattus norvegicus: With other acceptors (EC 1.3.99), Acadsb (P70584). Source: Separation and properties of five distinct acyl-CoA dehydrogenases from rat liver mitochondria. Identification of a new 2-methyl branched chain acyl-CoA dehydrogenase (PMID 6401712).
  FAD + 2-Methylpropanoyl-CoA => FADH2 + 2-Methylprop-2-enoyl-CoA; tissue liver; activated by Phenazine methosulfate; pH 8, 32 °C; concentration(Phenazine methosulfate) 6e-05 to 0.003 M, concentration(2-Methylpropanoyl-CoA) 0.0001 M, concentration(FAD) 0.0001 M, Km(Phenazine methosulfate) 0.00048 M
Rattus norvegicus: 2-methylacyl-CoA dehydrogenase (EC 1.3.99.12).
  FAD + 2-Methylpropanoyl-CoA => 2-Methylprop-2-enoyl-CoA + FADH2; rate law Competitive inhibition; recombinant; pH 8, 32 °C; Vmax 3.333e-05 mol s^-1 g^-1, concentration(2-Methylpropanoyl-CoA) 0.0001 M, Km(2-Methylpropanoyl-CoA) 8.9e-05 M, concentration(FAD) 0.0001 M, Ki(2-Methylbut-2-enoyl-CoA) 3e-06 M